ABL2 (Homo sapiens): relations recorded in Comparative Toxicogenomics Database
Gene-to-gene relations here were derived automatically, often by joining two papers through a shared chemical. They need not mean that one gene acts on the other.

ABL2 has its expression controlled by INS [PMID 28628672]; NOG [PMID 27188386]; TGFB1 [PMID 30165855].
ABL2 has its state changed by AQP7 [PMID 11972053, 32406909]; AQP9 [PMID 11972053, 19341753, 32406909]; AS3MT [PMID 28537708, 32406909]; CTSL [PMID 23968587, 32406909]; GSTO1 [PMID 16930657, 32406909]; PNP [PMID 12928150, 19248796, 32406909]; SLCO1B1 [PMID 16479312, 32406909].
ABL2 is affected by (-)-epigallocatechin 3-gallate [PMID 22079256]; 17beta-estradiol [PMID 30165855, 31614463]; 2,3,7,8-tetrachlorodibenzodioxine [PMID 21296121, 22298810]; 3-isobutyl-1-methyl-7H-xanthine [PMID 28628672]; Arsenic [PMID 32525701]; Copper [PMID 20971185]; Dasatinib; Delta(9)-tetrahydrocannabinol [PMID 26504004]; FR900359 [PMID 37730182]; Lactic Acid [PMID 30851411]; N(alpha)-methyl-L-tryptophan [PMID 31054353]; acrolein [PMID 32699268]; aflatoxin B1 [PMID 30157460]; alpha-pinene [PMID 32699268]; aristolochic acid A [PMID 33212167]; arsenite(3-) [PMID 32406909]; benzo[a]pyrene [PMID 27901495, 30157460]; benzo[a]pyrene diol epoxide I [PMID 20018196]; benzo[e]pyrene [PMID 30157460]; bisphenol F [PMID 28628672]; boron nitride [PMID 30644070]; butanal [PMID 26079696]; cadmium atom [PMID 21120746]; cadmium sulfate [PMID 12064557, 14676411]; caffeine [PMID 35688186].
ABL2 is affected by cannabidiol [PMID 26504004]; carbamazepine [PMID 24752500]; cisplatin [PMID 27392435]; copper(II) sulfate [PMID 19549813]; coumarin [PMID 35688186]; crocidolite asbestos [PMID 18687144, 25351596, 25757056]; cyclosporin A [PMID 20106945]; dexamethasone [PMID 28628672]; diclofenac [PMID 24752500]; dorsomorphin [PMID 27188386]; doxorubicin [PMID 29803840]; indometacin [PMID 28628672]; lead(0) [PMID 19921347]; methapyrilene [PMID 30157460]; methylisothiazolinone [PMID 31629900]; nickel atom [PMID 24768652, 25583101]; ozone [PMID 32699268]; paracetamol [PMID 29067470]; perfluorononanoic acid [PMID 32588087]; phenobarbital [PMID 19159669]; phenylmercury acetate [PMID 27188386]; ponatinib [PMID 19878872]; potassium chromate [PMID 22079256]; silicon dioxide [PMID 25351596, 25895662]; sodium arsenite [PMID 12760830, 29301061].
ABL2 is affected by taurine [PMID 16579726]; testosterone [PMID 33359661]; theophylline [PMID 16083514]; tungsten molecular entity [PMID 28666766]; volatile organic compound [PMID 32699268]; xylitol [PMID 32275922].
ABL2 is in a complex with G3BP1.